Caption: O-Glycosylation reaction network. (A) The single compartment O-linked glycosylation model for the synthesis of sLeX-type structures in human leukocyte. The core-2 trisaccharide (Galβ1,3(GlcNAcβ1,6)GalNAcα-, species S1) is input into a well-mixed reactor that contains five enzyme activities labeled E1–5 (corresponding to GalT, two SialylTs, GlcNAcT and FucT). The rate constant values of these five rate constants are the unknowns. sLeX-type structures are generated on species S14 and S17 (red box). Glycan distribution generated by computer modeling is compared with experimental data by optimizing both model structure and enzyme rate constants (E1–5). (B) Eight hundred thirty-seven subset models were generated by deleting one or more species and associated reactions in the master pathway shown in (A). Hybrid-genetic algorithm was used to fit each of these models. Superior models have smaller fitness functions. The master pathway containing all reactions does not converge to experimental data as well as many of the subset models.
Paper: Systems glycobiology: biochemical reaction networks regulating glycan structure and function. Sriram Neelamegham, et al. Glycobiology. 2011 Dec;21(12):1541-1553. PMC3219416, F6
Pathway figure: O-Glycosylation reaction network
